Osmoregulated periplasmic glucan (OPG) biosynthesis in Shewanella sp. (strain ANA-3)

Class: Glycan metabolism

Member: Glucans biosynthesis protein G, gene opgG (Shewana3_1887), UniProt A0KWE9
  Location: Periplasm
  Function: Involved in the biosynthesis of osmoregulated periplasmic glucans (OPGs).
  Evidence for the pathway: by sequence model
Member: Glucans biosynthesis glucosyltransferase H, gene opgH (Shewana3_1888), UniProt A0KWF0, EC 2.4.1.-
  Location: Cell inner membrane; Multi-pass membrane protein
  Function: Involved in the biosynthesis of osmoregulated periplasmic glucans (OPGs).
  Evidence for the pathway: by sequence model
